5-phospho-alpha-D-ribose 1-diphosphate biosynthesis in Staphylococcus epidermidis (strain ATCC 35984 / DSM 28319 / BCRC 17069 / CCUG 31568 / BM 3577 / RP62A)

Class: Metabolic intermediate biosynthesis

Sub-pathway: 5-phospho-alpha-D-ribose 1-diphosphate from D-ribose 5-phosphate (route I)
Step 1 of 1: Ribose-phosphate pyrophosphokinase, gene prs (SERP0138), UniProt Q5HRQ5, EC 2.7.6.1
  D-ribose 5-phosphate + ATP = 5-phospho-alpha-D-ribose 1-diphosphate + AMP + H(+) [RHEA:15609]
  Cofactors: Mg(2+)
  Location: Cytoplasm
  Function: Involved in the biosynthesis of the central metabolite phospho-alpha-D-ribosyl-1-pyrophosphate (PRPP) via the transfer of pyrophosphoryl group from ATP to 1-hydroxyl of ribose-5-phosphate (Rib-5-P).
  Evidence for the pathway: by sequence model
